A KEGG ortholog group

Pathways
MicroRNAs in cancer (map05206)

Functional classification
KEGG Orthology (KO) > Brite Hierarchies > RNA family > Non-coding RNAs
Non-coding RNAs > Small non-coding RNA > Micro RNA

The ortholog described above: microRNA 28
KEGG ortholog K17366
Symbol: MIR28

Genes in model organisms
Homo sapiens (human): MIR28
Mus musculus (house mouse): Mir28c, Mir28a
Rattus norvegicus (rat): Mir28

References
Girardot M et al. miR-28 is a thrombopoietin receptor targeting microRNA detected in a fraction of myeloproliferative neoplasm patient platelets. Blood 116:437-45 (2010) PMID:20445018
